Transport (part 10 of 10)

ModelSEED model template for human. Each reaction is followed by the functional roles that bring it into a model.

Cysteine [outside] + O-Succinyl-L-homoserine [outside] <=> Succinate [inside] + H+ [outside] + Cystathionine [outside] (rxn33982; gapfilling)
Phosphoenolpyruvate [inside] + Extracellular Glucose [outside] => Pyruvate [inside] + D-glucose-6-phosphate [inside] (rxn34069; gapfilling)
Phosphate [outside] + D-glucose-6-phosphate [inside] <=> Phosphate [inside] + D-glucose-6-phosphate [outside] (rxn34080; gapfilling)
Phosphate [inside] + Glycerone-phosphate [outside] <=> Phosphate [outside] + Glycerone-phosphate [inside] (rxn34082; gapfilling)
Phosphate [inside] + Glyceraldehyde3-phosphate [outside] <=> Phosphate [outside] + Glyceraldehyde3-phosphate [inside] (rxn34083; gapfilling)
L-Glutamate [outside] + 2-Oxoglutarate [inside] <=> L-Glutamate [inside] + 2-Oxoglutarate [outside] (rxn34086; gapfilling)
Oxaloacetate [outside] + H+ [inside] + Citrate [inside] <=> Oxaloacetate [inside] + H+ [outside] + Citrate [outside] (rxn34088; gapfilling)
Pyruvate [inside] + Mitochindrial Hydroxide [outside] => H2O [inside] + Pyruvate [outside] (rxn34094; gapfilling)
L-Glutamate [inside] + Mitochindrial Hydroxide [outside] <=> L-Glutamate [outside] (rxn34102; gapfilling)
L-Glutamate [inside] + H+ [inside] + Mitochindrial Aspartate [outside] => L-Glutamate [outside] + H+ [outside] + Aspartate [inside] (rxn34103; gapfilling)
ADP [inside] + Valine [outside] => ATP [inside] + Valine [inside] (rxn34104; gapfilling)
ADP [inside] + Valine [inside] => ATP [inside] + Valine [outside] (rxn34105; gapfilling)
ADP [inside] + Phosphate [inside] + H+ [outside] + Alanine [outside] => H2O [inside] + ATP [inside] + Alanine [inside] (rxn34106; gapfilling)
ADP [inside] + Alanine [inside] => ATP [inside] + Alanine [outside] (rxn34107; gapfilling)
ADP [inside] + Aspartate [outside] => ATP [inside] + Aspartate [inside] (rxn34112; gapfilling)
ADP [inside] + Aspartate [inside] => ATP [inside] + Aspartate [outside] (rxn34113; gapfilling)
ADP [inside] + Glutamine [outside] => ATP [inside] + Glutamine [inside] (rxn34114; gapfilling)
ADP [inside] + Glutamine [inside] => ATP [inside] + Glutamine [outside] (rxn34115; gapfilling)
ADP [inside] + L-Tryptophan [inside] => ATP [inside] + L-Tryptophan [outside] (rxn34119; gapfilling)
ADP [inside] + Leucine [outside] => ATP [inside] + Leucine [inside] (rxn34120; gapfilling)
ADP [inside] + Leucine [inside] => ATP [inside] + Leucine [outside] (rxn34121; gapfilling)
ADP [inside] + L-Threonine [outside] => ATP [inside] + L-Threonine [inside] (rxn34122; gapfilling)
ADP [inside] + Isoleucine [outside] => ATP [inside] + Isoleucine [inside] (rxn34123; gapfilling)
ADP [inside] + Isoleucine [inside] => ATP [inside] + Isoleucine [outside] (rxn34124; gapfilling)
ADP [inside] + Proline [outside] => ATP [inside] + Proline [inside] (rxn34125; gapfilling)
ADP [inside] + Proline [inside] => ATP [inside] + Proline [outside] (rxn34126; gapfilling)
ADP [inside] + Phosphate [inside] + H+ [outside] + Cysteine [outside] => H2O [inside] + ATP [inside] + Cysteine [inside] (rxn34127; gapfilling)
ADP [inside] + Phenylalanine [outside] => ATP [inside] + Phenylalanine [inside] (rxn34128; gapfilling)
ADP [inside] + Phenylalanine [inside] => ATP [inside] + Phenylalanine [outside] (rxn34129; gapfilling)
ADP [inside] + L-Tyrosine [outside] => ATP [inside] + L-Tyrosine [inside] (rxn34130; gapfilling)
ADP [inside] + L-Tyrosine [inside] => ATP [inside] + L-Tyrosine [outside] (rxn34131; gapfilling)
ADP [inside] + Lysine [outside] => ATP [inside] + Lysine [inside] (rxn34132; gapfilling)
ADP [inside] + Lysine [inside] => ATP [inside] + Lysine [outside] (rxn34133; gapfilling)
ADP [inside] + Histidine [outside] => ATP [inside] + Histidine [inside] (rxn34134; gapfilling)
ADP [inside] + Histidine [inside] => ATP [inside] + Histidine [outside] (rxn34135; gapfilling)
ADP [inside] + Amino acid(Arg-) [outside] => ATP [inside] + Amino acid(Arg-) [inside] (rxn34136; gapfilling)
ADP [inside] + Amino acid(Arg-) [inside] => ATP [inside] + Amino acid(Arg-) [outside] (rxn34137; gapfilling)
1-Pyrroline-5-carboxylate [inside] <=> 1-Pyrroline-5-carboxylate [outside] (rxn34140; gapfilling)
N-Acetylornithine [inside] <=> N-Acetylornithine [outside] (rxn34142; gapfilling)
Indoleglycerol phosphate [inside] <=> Indoleglycerol phosphate [outside] (rxn34143; gapfilling)
L-Glutamate1-semialdehyde [inside] <=> L-Glutamate1-semialdehyde [outside] (rxn34145; gapfilling)
L-ribulose-5-phosphate [inside] <=> L-ribulose-5-phosphate [outside] (rxn34153; gapfilling)
1,3 Bisphosphoglycerate [inside] <=> 1,3 Bisphosphoglycerate [outside] (rxn34154; gapfilling)
Homocysteine [inside] <=> Homocysteine [outside] (rxn34156; gapfilling)
Ornithine [inside] <=> Ornithine [outside] (rxn34157; gapfilling)
ADP [inside] + GTP [outside] <=> ADP [outside] + GTP [inside] (rxn34161; gapfilling)
ADP [inside] + Uracil Triphosphate [outside] <=> ADP [outside] + Uracil Triphosphate [inside] (rxn34163; gapfilling)
ADP [inside] + CTP [outside] <=> ADP [outside] + CTP [inside] (rxn34165; gapfilling)
ADP [inside] + dATP [outside] <=> ADP [outside] + dATP [inside] (rxn34167; gapfilling)
ADP [inside] + dGTP [outside] <=> ADP [outside] + dGTP [inside] (rxn34169; gapfilling)
ADP [inside] + dUTP [outside] <=> ADP [outside] + dUTP [inside] (rxn34171; gapfilling)
ADP [inside] + dCTP [outside] <=> ADP [outside] + dCTP [inside] (rxn34173; gapfilling)
ADP [inside] + Deoxy-TTP [outside] <=> ADP [outside] + Deoxy-TTP [inside] (rxn34175; gapfilling)
1.5 H+ [outside] + 2 Cytochrome c3+ [outside] + Ubiquinol-8 [outside] <=> 1.5 H+ [inside] + 2 Cytochrome c2+ [outside] + Ubiquinone-8 [outside] (rxn34206; gapfilling)
hv [outside] <=> hv [inside] (rxn34294; gapfilling)
DMAPP [outside] <=> DMAPP [inside] (rxn34362; gapfilling)
octadecenoate (18:1(9Z)) [outside] <=> octadecenoate (18:1(9Z)) [inside] (rxn34368; gapfilling)
Sulfoquinovosyldiacylglycerol (1-(11Z)-octadecenoyl,2-hexadecanoyl, 18:1(11Z)/16:0) [outside] <=> Sulfoquinovosyldiacylglycerol (1-(11Z)-octadecenoyl,2-hexadecanoyl, 18:1(11Z)/16:0) [inside] (rxn34407; gapfilling)
Sulfoquinovosyldiacylglycerol (1-(9Z)-octadecenoyl,2-hexadecanoyl, 18:1(9Z)/16:0) [outside] <=> Sulfoquinovosyldiacylglycerol (1-(9Z)-octadecenoyl,2-hexadecanoyl, 18:1(9Z)/16:0) [inside] (rxn34408; gapfilling)
5-FU [outside] <=> 5-FU [inside] (rxn34419; gapfilling)
H+ [outside] + 5-Formyltetrahydrofolate [outside] <=> H+ [inside] + 5-Formyltetrahydrofolate [inside] (rxn34420; gapfilling)
Thiopurine [outside] <=> Thiopurine [inside] (rxn34421; gapfilling)
Citalopram [outside] <=> Citalopram [inside] (rxn34422; gapfilling)
H2O [inside] + GTP [inside] + Fe+2 [outside] => Phosphate [inside] + GDP [inside] + H+ [inside] + Fe+2 [inside] (rxn34423; gapfilling)
O2 [inside] + 4 H+ [inside] + 4 Fe+2 [inside] <=> 2 H2O [inside] + 4 Fe+3 [outside] (rxn34424; gapfilling)
Lidocaine [outside] <=> Lidocaine [inside] (rxn34425; gapfilling)
Monoethylglycinexylidide [outside] <=> Monoethylglycinexylidide [inside] (rxn34426; gapfilling)
H2O [inside] + ATP [inside] + 1-Phosphatidyl-D-myo-inositol (1-(11Z)-octadecenoyl,2-hexadecanoyl, 18:1(11Z)/16:0) [inside] => ADP [inside] + Phosphate [inside] + H+ [inside] + 1-Phosphatidyl-D-myo-inositol (1-(11Z)-octadecenoyl,2-hexadecanoyl, 18:1(11Z)/16:0) [outside] (rxn34427; gapfilling)
H2O [inside] + ATP [inside] + 1-Phosphatidyl-D-myo-inositol (1-(9Z)-octadecenoyl,2-hexadecanoyl, 18:1(9Z)/16:0) [inside] => ADP [inside] + Phosphate [inside] + H+ [inside] + 1-Phosphatidyl-D-myo-inositol (1-(9Z)-octadecenoyl,2-hexadecanoyl, 18:1(9Z)/16:0) [outside] (rxn34428; gapfilling)
H2O [inside] + ATP [inside] + phosphatidylethanolamine (18:0/18:1(9Z)) [inside] => ADP [inside] + Phosphate [inside] + H+ [inside] + phosphatidylethanolamine (18:0/18:1(9Z)) [outside] (rxn34429; gapfilling)
H2O [inside] + ATP [inside] + phosphatidylethanolamine (18:0/18:2(9Z,12Z)) [inside] => ADP [inside] + Phosphate [inside] + H+ [inside] + phosphatidylethanolamine (18:0/18:2(9Z,12Z)) [outside] (rxn34430; gapfilling)
H2O [inside] + ATP [inside] + phosphatidylethanolamine (18:0/18:3(5Z,9Z,12Z)) [inside] => ADP [inside] + Phosphate [inside] + H+ [inside] + phosphatidylethanolamine (18:0/18:3(5Z,9Z,12Z)) [outside] (rxn34431; gapfilling)
H2O [inside] + ATP [inside] + phosphatidylethanolamine (18:0/18:4(5Z,9Z,12Z,15Z)) [inside] => ADP [inside] + Phosphate [inside] + H+ [inside] + phosphatidylethanolamine (18:0/18:4(5Z,9Z,12Z,15Z)) [outside] (rxn34432; gapfilling)
H2O [inside] + ATP [inside] + phosphatidylethanolamine (18:1(11Z)/18:1(9Z)) [inside] => ADP [inside] + Phosphate [inside] + H+ [inside] + phosphatidylethanolamine (18:1(11Z)/18:1(9Z)) [outside] (rxn34433; gapfilling)
H2O [inside] + ATP [inside] + phosphatidylethanolamine (18:1(11Z)/18:2(9Z,12Z)) [inside] => ADP [inside] + Phosphate [inside] + H+ [inside] + phosphatidylethanolamine (18:1(11Z)/18:2(9Z,12Z)) [outside] (rxn34434; gapfilling)
H2O [inside] + ATP [inside] + phosphatidylethanolamine (18:1(11Z)/18:3(5Z,9Z,12Z)) [inside] => ADP [inside] + Phosphate [inside] + H+ [inside] + phosphatidylethanolamine (18:1(11Z)/18:3(5Z,9Z,12Z)) [outside] (rxn34435; gapfilling)
H2O [inside] + ATP [inside] + phosphatidylethanolamine (18:1(11Z)/18:4(5Z,9Z,12Z,15Z)) [inside] => ADP [inside] + Phosphate [inside] + H+ [inside] + phosphatidylethanolamine (18:1(11Z)/18:4(5Z,9Z,12Z,15Z)) [outside] (rxn34436; gapfilling)
H2O [inside] + ATP [inside] + phosphatidylethanolamine (18:1(9Z)/18:1(9Z)) [inside] => ADP [inside] + Phosphate [inside] + H+ [inside] + phosphatidylethanolamine (18:1(9Z)/18:1(9Z)) [outside] (rxn34437; gapfilling)
H2O [inside] + ATP [inside] + phosphatidylethanolamine (18:1(9Z)/18:2(9Z,12Z)) [inside] => ADP [inside] + Phosphate [inside] + H+ [inside] + phosphatidylethanolamine (18:1(9Z)/18:2(9Z,12Z)) [outside] (rxn34438; gapfilling)
H2O [inside] + ATP [inside] + phosphatidylethanolamine (18:1(9Z)/18:3(5Z,9Z,12Z)) [inside] => ADP [inside] + Phosphate [inside] + H+ [inside] + phosphatidylethanolamine (18:1(9Z)/18:3(5Z,9Z,12Z)) [outside] (rxn34439; gapfilling)
H2O [inside] + ATP [inside] + phosphatidylethanolamine (18:1(9Z)/18:4(5Z,9Z,12Z,15Z)) [inside] => ADP [inside] + Phosphate [inside] + H+ [inside] + phosphatidylethanolamine (18:1(9Z)/18:4(5Z,9Z,12Z,15Z)) [outside] (rxn34440; gapfilling)
H2O [inside] + ATP [inside] + phosphatidylethanolamine (18:2(9Z,12Z)/18:3(5Z,9Z,12Z)) [inside] => ADP [inside] + Phosphate [inside] + H+ [inside] + phosphatidylethanolamine (18:2(9Z,12Z)/18:3(5Z,9Z,12Z)) [outside] (rxn34441; gapfilling)
H2O [inside] + ATP [inside] + Phosphatidylglycerol (1-(11Z)-octadecenoyl,2-hexadecanoyl, 18:1(11Z)/16:0) [inside] => ADP [inside] + Phosphate [inside] + H+ [inside] + Phosphatidylglycerol (1-(11Z)-octadecenoyl,2-hexadecanoyl, 18:1(11Z)/16:0) [outside] (rxn34442; gapfilling)
H2O [inside] + ATP [inside] + Phosphatidylglycerol (1-(9Z)-octadecenoyl,2-hexadecanoyl, 18:1(9Z)/16:0) [inside] => ADP [inside] + Phosphate [inside] + H+ [inside] + Phosphatidylglycerol (1-(9Z)-octadecenoyl,2-hexadecanoyl, 18:1(9Z)/16:0) [outside] (rxn34443; gapfilling)
H2O [inside] + ATP [inside] + Phosphatidylglycerophosphate (1-(11Z)-octadecenoyl,2-hexadecanoyl, 18:1(11Z)/16:0) [inside] => ADP [inside] + Phosphate [inside] + H+ [inside] + Phosphatidylglycerophosphate (1-(11Z)-octadecenoyl,2-hexadecanoyl, 18:1(11Z)/16:0) [outside] (rxn34444; gapfilling)
H2O [inside] + ATP [inside] + Phosphatidylglycerophosphate (1-(9Z)-octadecenoyl,2-hexadecanoyl, 18:1(9Z)/16:0) [inside] => ADP [inside] + Phosphate [inside] + H+ [inside] + Phosphatidylglycerophosphate (1-(9Z)-octadecenoyl,2-hexadecanoyl, 18:1(9Z)/16:0) [outside] (rxn34445; gapfilling)
Sulfate [outside] + Na+ [outside] <=> Sulfate [inside] + Na+ [inside] (rxn34447; gapfilling)
Tegafur [outside] <=> Tegafur [inside] (rxn34448; gapfilling)
Thioguanine [outside] <=> Thioguanine [inside] (rxn34449; gapfilling)
Urea [outside] + Na+ [outside] <=> Urea [inside] + Na+ [inside] (rxn34450; gapfilling)
Retinal [outside] <=> Retinal [inside] (rxn34451; gapfilling)
H2O [inside] + ATP [inside] + Butyryl-CoA [outside] => ADP [inside] + Phosphate [inside] + H+ [inside] + Butyryl-CoA [inside] (rxn34458; gapfilling)
5-10-Methenyltetrahydrofolate [inside] <=> 5-10-Methenyltetrahydrofolate [outside] (rxn34467; gapfilling)
2-Oxoglutarate [inside] + Citrate [outside] <=> 2-Oxoglutarate [outside] + Citrate [inside] (rxn34482; gapfilling)
2-Oxoglutarate [inside] + Isocitrate [outside] <=> 2-Oxoglutarate [outside] + Isocitrate [inside] (rxn34483; gapfilling)
L-Asparagine [inside] + Na+ [inside] <=> L-Asparagine [outside] + Na+ [outside] (rxn34491; gapfilling)
dATP [outside] + dADP [inside] <=> dATP [inside] + dADP [outside] (rxn34494; gapfilling)
dCTP [outside] + dCDP [inside] <=> dCTP [inside] + dCDP [outside] (rxn34495; gapfilling)
dGTP [outside] + dGDP [inside] <=> dGTP [inside] + dGDP [outside] (rxn34496; gapfilling)
dTDP [inside] + TTP [outside] <=> dTDP [outside] + TTP [inside] (rxn34498; gapfilling)
L-Malate [inside] + Isocitrate [outside] <=> L-Malate [outside] + Isocitrate [inside] (rxn34509; gapfilling)
H+ [inside] + 5-10-Methylenetetrahydrofolate [inside] <=> H+ [outside] + 5-10-Methylenetetrahydrofolate [outside] (rxn34512; gapfilling)
2-Oxoglutarate [outside] + Oxaloacetate [inside] <=> 2-Oxoglutarate [inside] + Oxaloacetate [outside] (rxn34517; gapfilling)
Oxaloacetate [inside] + Citrate [outside] <=> Oxaloacetate [outside] + Citrate [inside] (rxn34518; gapfilling)
Oxaloacetate [inside] + Isocitrate [outside] <=> Oxaloacetate [outside] + Isocitrate [inside] (rxn34519; gapfilling)
L-Arginine [outside] + Ornithine [inside] <=> L-Arginine [inside] + Ornithine [outside] (rxn34520; gapfilling)
H+ [inside] + Tetrahydrofolate [inside] <=> H+ [outside] + Tetrahydrofolate [outside] (rxn34534; gapfilling)
APS [inside] <=> APS [outside] (rxn34541; gapfilling)
O2 [inside] + 4 H+ [inside] + 4 Cytochrome c2+ [inside] => 2 H2O [inside] + 4 H+ [outside] + 4 Cytochrome c3+ [inside] (rxn35347; gapfilling)
2 H+ [outside] + 2 Cytochrome c3+ [outside] + Ubiquinol-8 [outside] <=> 2 H+ [inside] + 2 Cytochrome c2+ [outside] + Ubiquinone-8 [outside] (rxn35348; gapfilling)
Geranyldiphosphate [outside] <=> Geranyldiphosphate [inside] (rxn35575; gapfilling)
O2 [inside] + 4 H+ [inside] + 2 ubiquinol(9) [inside] => 2 H2O [inside] + 4 H+ [outside] + 2 Ubiquinone-9 [inside] (rxn37452; gapfilling)
O2 [inside] + 4 H+ [inside] + 2 ubiquinol(10) [inside] => 2 H2O [inside] + 4 H+ [outside] + 2 Ubidecarenone [inside] (rxn37453; gapfilling)
NADH [inside] + H+ [inside] + Na+ [inside] + Ubiquinone-8 [inside] <=> NAD [inside] + Na+ [outside] + Ubiquinol-8 [inside] (rxn37569; gapfilling)
NADH [inside] + H+ [inside] + Na+ [inside] + Ubiquinone-9 [inside] <=> NAD [inside] + Na+ [outside] + ubiquinol(9) [inside] (rxn37570; gapfilling)
NADH [inside] + H+ [inside] + Na+ [inside] + Ubidecarenone [inside] <=> NAD [inside] + Na+ [outside] + ubiquinol(10) [inside] (rxn37571; gapfilling)
Phosphoenolpyruvate [inside] + beta-D-Fructose [outside] <=> Pyruvate [inside] + D-fructose-1-phosphate [inside] (rxn37577; gapfilling)
Phosphoenolpyruvate [inside] + beta-D-Fructose [outside] <=> Pyruvate [inside] + beta-D-Fructose 6-phosphate [inside] (rxn37578; gapfilling)
NADH [inside] + 5 H+ [inside] + Ubiquinones [inside] <=> NAD [inside] + 4 H+ [outside] + Ubiquinols [inside] (rxn37688; gapfilling)
H2O [inside] + ATP [inside] + all-trans-Heptaprenyl diphosphate [inside] => ADP [inside] + Phosphate [inside] + H+ [inside] + all-trans-Heptaprenyl diphosphate [outside] (rxn37982; gapfilling)
H2O [inside] + ATP [inside] + all-trans-Hexaprenyl diphosphate [inside] => ADP [inside] + Phosphate [inside] + H+ [inside] + all-trans-Hexaprenyl diphosphate [outside] (rxn37983; gapfilling)
H2O [inside] + ATP [inside] + pendp [inside] => ADP [inside] + Phosphate [inside] + H+ [inside] + pendp [outside] (rxn37984; gapfilling)
H2O [inside] + ATP [inside] + all-trans-Decaprenyl diphosphate [inside] => ADP [inside] + Phosphate [inside] + H+ [inside] + all-trans-Decaprenyl diphosphate [outside] (rxn37985; gapfilling)
H2O [inside] + ATP [inside] + di-trans,poly-cis-Undecaprenyl phosphate [inside] => ADP [inside] + Phosphate [inside] + H+ [inside] + di-trans,poly-cis-Undecaprenyl phosphate [outside] (rxn37986; gapfilling)
H2O [inside] + ATP [inside] + Farnesyldiphosphate [inside] => ADP [inside] + Phosphate [inside] + H+ [inside] + Farnesyldiphosphate [outside] (rxn37987; gapfilling)
H2O [inside] + ATP [inside] + Geranylgeranyl diphosphate [inside] => ADP [inside] + Phosphate [inside] + H+ [inside] + Geranylgeranyl diphosphate [outside] (rxn37988; gapfilling)
H2O [inside] + ATP [inside] + Farnesylfarnesylgeraniol [inside] => ADP [inside] + Phosphate [inside] + H+ [inside] + Farnesylfarnesylgeraniol [outside] (rxn37989; gapfilling)
H2O [inside] + ATP [inside] + Solanesyl diphosphate [inside] => ADP [inside] + Phosphate [inside] + H+ [inside] + Solanesyl diphosphate [outside] (rxn37990; gapfilling)
beta-D-Mannose [outside] <=> beta-D-Mannose [inside] (rxn38517; gapfilling)
Hyaluronate [outside] <=> Hyaluronate [inside] (rxn38518; gapfilling)
beta-L-galactose [outside] <=> beta-L-galactose [inside] (rxn38519; gapfilling)
H2O [inside] + ATP [inside] + Cu2+ [inside] => ADP [inside] + Phosphate [inside] + Cu2+ [outside] + H+ [outside] (rxn38723; gapfilling)
4-Amino-2-methyl-5-diphosphomethylpyrimidine [outside] <=> 4-Amino-2-methyl-5-diphosphomethylpyrimidine [inside] (rxn38726; gapfilling)
H+ [outside] + ITP [outside] <=> H+ [inside] + ITP [inside] (rxn38755; gapfilling)
H+ [outside] + XMP [outside] <=> H+ [inside] + XMP [inside] (rxn38756; gapfilling)
ADPribose [outside] <=> ADPribose [inside] (rxn38757; gapfilling)
CMP-KDO [outside] <=> CMP-KDO [inside] (rxn38758; gapfilling)
8-Amino-7-oxononanoate [outside] <=> 8-Amino-7-oxononanoate [inside] (rxn38788; gapfilling)
7-8-Diaminononanoate [outside] <=> 7-8-Diaminononanoate [inside] (rxn38790; gapfilling)
Pterin [outside] <=> Pterin [inside] (rxn38794; gapfilling)
6-hydroxymethyl dihydropterin [outside] <=> 6-hydroxymethyl dihydropterin [inside] (rxn38795; gapfilling)
All-Folates [inside] <=> All-Folates [outside] (rxn38799; gapfilling)
ACYL-COA [outside] <=> ACYL-COA [inside] (rxn38801; gapfilling)
CoA [inside] + Dephospho-CoA [inside] <=> CoA [outside] + Dephospho-CoA [outside] (rxn38802; gapfilling)
tRNA uridine [outside] <=> tRNA uridine [inside] (rxn39011; gapfilling)
Arachidic acid [outside] <=> Arachidic acid [inside] (rxn39012; gapfilling)
Linolenate [outside] <=> Linolenate [inside] (rxn39015; gapfilling)
hemeO [outside] <=> hemeO [inside] (rxn39016; gapfilling)
H2O [inside] + ATP [inside] + N-Ribosylnicotinamide [outside] => ADP [inside] + Phosphate [inside] + H+ [inside] + N-Ribosylnicotinamide [inside] (rxn39017; gapfilling)
H+ [outside] + hemeO [outside] <=> H+ [inside] + hemeO [inside] (rxn39018; gapfilling)
H+ [outside] + N-Ribosylnicotinamide [outside] <=> H+ [inside] + N-Ribosylnicotinamide [inside] (rxn39019; gapfilling)
H+ [outside] + tRNA uridine [outside] <=> H+ [inside] + tRNA uridine [inside] (rxn39020; gapfilling)
O2 [inside] + 6 H+ [inside] + 4 Cytochrome c2+ [inside] => 2 H2O [inside] + 6 H+ [outside] + 4 Cytochrome c3+ [inside] (rxn39073; gapfilling)
Myristoyl-ACPs [outside] <=> Myristoyl-ACPs [inside] (rxn39076; gapfilling)
H2O [inside] + Sulfite [inside] + 2 Cytochrome c3+ [outside] => Sulfate [inside] + H+ [inside] + 2 Cytochrome c2+ [outside] (rxn39092; gapfilling)
Tetrazolium violet [inside] <=> Tetrazolium violet [outside] (rxn39105; gapfilling)
Calcium DL-pantothenate [inside] <=> Calcium DL-pantothenate [outside] (rxn39106; gapfilling)
iron (III) citrate [inside] <=> iron (III) citrate [outside] (rxn39107; gapfilling)
Crystal Violet [inside] <=> Crystal Violet [outside] (rxn39108; gapfilling)
NaNO3 [inside] <=> NaNO3 [outside] (rxn39109; gapfilling)
Sulfamethazine [inside] <=> Sulfamethazine [outside] (rxn39110; gapfilling)
Sodium molybdate [inside] <=> Sodium molybdate [outside] (rxn39111; gapfilling)
5-ethylphenazine [inside] <=> 5-ethylphenazine [outside] (rxn39112; gapfilling)
2,5-Diphenyl-3-(1-naphthyl)tetrazolium [inside] <=> 2,5-Diphenyl-3-(1-naphthyl)tetrazolium [outside] (rxn39113; gapfilling)
(3,4-dichlorophenyl)methyl carbamimidothioate hydrochloride [inside] <=> (3,4-dichlorophenyl)methyl carbamimidothioate hydrochloride [outside] (rxn39114; gapfilling)
copper (II) chloride [inside] <=> copper (II) chloride [outside] (rxn39115; gapfilling)
D,L-Malic Acid [inside] <=> D,L-Malic Acid [outside] (rxn39116; gapfilling)
glycerol 2-phosphate disodium salt [inside] <=> glycerol 2-phosphate disodium salt [outside] (rxn39117; gapfilling)
L-Rhamnose monohydrate [inside] <=> L-Rhamnose monohydrate [outside] (rxn39118; gapfilling)
Copper (II) sulfate pentahydrate [inside] <=> Copper (II) sulfate pentahydrate [outside] (rxn39119; gapfilling)
iodonitrotetrazolium [inside] <=> iodonitrotetrazolium [outside] (rxn39120; gapfilling)
propidium iodide [inside] <=> propidium iodide [outside] (rxn39121; gapfilling)
mql7 [inside] <=> mql7 [outside] (rxn39122; gapfilling)
Sodium molybdate dihydrate [inside] <=> Sodium molybdate dihydrate [outside] (rxn39123; gapfilling)
ZnCl2 [inside] <=> ZnCl2 [outside] (rxn39124; gapfilling)
PIPES sesquisodium salt [inside] <=> PIPES sesquisodium salt [outside] (rxn39125; gapfilling)
Glycyl-D-aspartic Acid [inside] <=> Glycyl-D-aspartic Acid [outside] (rxn39126; gapfilling)
Yeast extract [inside] <=> Yeast extract [outside] (rxn39127; gapfilling)
sodium iodoacetate [inside] <=> sodium iodoacetate [outside] (rxn39128; gapfilling)
Sodium nitrite [inside] <=> Sodium nitrite [outside] (rxn39129; gapfilling)
3-[[(2S)-2,4-dihydroxy-3,3-dimethylbutanoyl]amino]propanoic acid [inside] <=> 3-[[(2S)-2,4-dihydroxy-3,3-dimethylbutanoyl]amino]propanoic acid [outside] (rxn39130; gapfilling)
Manganese (II) sulfate monohydrate [inside] <=> Manganese (II) sulfate monohydrate [outside] (rxn39131; gapfilling)
Nickel (II) chloride hexahydrate [inside] <=> Nickel (II) chloride hexahydrate [outside] (rxn39132; gapfilling)
Boric acid [inside] <=> Boric acid [outside] (rxn39133; gapfilling)
2,3,4,5-tetrahydroxy-6-oxo-hexanamide [inside] <=> 2,3,4,5-tetrahydroxy-6-oxo-hexanamide [outside] (rxn39134; gapfilling)
Cobalt (III) Ethylenediaminetetraacetic acid [inside] <=> Cobalt (III) Ethylenediaminetetraacetic acid [outside] (rxn39135; gapfilling)
Adenine hydrochloride hydrate [inside] <=> Adenine hydrochloride hydrate [outside] (rxn39136; gapfilling)
thallium(i) acetate [inside] <=> thallium(i) acetate [outside] (rxn39137; gapfilling)
Hypochlorous acid [inside] <=> Hypochlorous acid [outside] (rxn39138; gapfilling)
2-(N-morpholino)ethanesulfonic acid [inside] <=> 2-(N-morpholino)ethanesulfonic acid [outside] (rxn39139; gapfilling)
ferrous sulfate heptahydrate [inside] <=> ferrous sulfate heptahydrate [outside] (rxn39140; gapfilling)
Azide [inside] <=> Azide [outside] (rxn39141; gapfilling)
D-Raffinose pentahydrate [inside] <=> D-Raffinose pentahydrate [outside] (rxn39142; gapfilling)
D,L lactate [inside] <=> D,L lactate [outside] (rxn39143; gapfilling)
furaltadone [inside] <=> furaltadone [outside] (rxn39144; gapfilling)
Sodium DL-lactate [inside] <=> Sodium DL-lactate [outside] (rxn39145; gapfilling)
Calcium chloride dihydrate [inside] <=> Calcium chloride dihydrate [outside] (rxn39146; gapfilling)
Potassium alum dodecahydrate [inside] <=> Potassium alum dodecahydrate [outside] (rxn39147; gapfilling)
Sodium fumarate dibasic [inside] <=> Sodium fumarate dibasic [outside] (rxn39148; gapfilling)
Tryptone [inside] <=> Tryptone [outside] (rxn39149; gapfilling)
Iron (II) chloride tetrahydrate [inside] <=> Iron (II) chloride tetrahydrate [outside] (rxn39150; gapfilling)
syringaldehyde [inside] <=> syringaldehyde [outside] (rxn39151; gapfilling)
Magnesium chloride hexahydrate [inside] <=> Magnesium chloride hexahydrate [outside] (rxn39152; gapfilling)
Methyl methanesulfonate [inside] <=> Methyl methanesulfonate [outside] (rxn39153; gapfilling)
L-Malic acid disodium salt monohydrate [inside] <=> L-Malic acid disodium salt monohydrate [outside] (rxn39154; gapfilling)
4-hydroxyphenylpropionic acid [inside] <=> 4-hydroxyphenylpropionic acid [outside] (rxn39155; gapfilling)
5-Methyl-2'-deoxycytidine [inside] <=> 5-Methyl-2'-deoxycytidine [outside] (rxn39156; gapfilling)
colistin [inside] <=> colistin [outside] (rxn39157; gapfilling)
3,5-Dinitrobenzoic acid [inside] <=> 3,5-Dinitrobenzoic acid [outside] (rxn39158; gapfilling)
monobasic sodium phosphate [inside] <=> monobasic sodium phosphate [outside] (rxn39159; gapfilling)
Sodium L-lactate [inside] <=> Sodium L-lactate [outside] (rxn39160; gapfilling)
5-ethylphenazine [inside] <=> 5-ethylphenazine [outside] (rxn39161; gapfilling)
phleomycin [inside] <=> phleomycin [outside] (rxn39162; gapfilling)
Magnesium sulfate hepahydrate [inside] <=> Magnesium sulfate hepahydrate [outside] (rxn39163; gapfilling)
Al+++ [inside] <=> Al+++ [outside] (rxn39164; gapfilling)
Pyridoxine-HCl [inside] <=> Pyridoxine-HCl [outside] (rxn39165; gapfilling)
Sodium Formate [inside] <=> Sodium Formate [outside] (rxn39166; gapfilling)
mecillinam [inside] <=> mecillinam [outside] (rxn39167; gapfilling)
Sodium octanoate [inside] <=> Sodium octanoate [outside] (rxn39168; gapfilling)
D-Galacturonic acid monohydrate [inside] <=> D-Galacturonic acid monohydrate [outside] (rxn39169; gapfilling)
DNA [inside] <=> DNA [outside] (rxn39170; gapfilling)
Sodium selenite [inside] <=> Sodium selenite [outside] (rxn39171; gapfilling)
Sodium chloride [inside] <=> Sodium chloride [outside] (rxn39173; gapfilling)
cecropin b [inside] <=> cecropin b [outside] (rxn39174; gapfilling)
n-Butanol [inside] <=> n-Butanol [outside] (rxn39175; gapfilling)
calcium chloride [inside] <=> calcium chloride [outside] (rxn39176; gapfilling)
Ammonium Nitrate [inside] <=> Ammonium Nitrate [outside] (rxn39177; gapfilling)
potassium chloride [inside] <=> potassium chloride [outside] (rxn39178; gapfilling)
pentasodium tripolyphosphate [inside] <=> pentasodium tripolyphosphate [outside] (rxn39179; gapfilling)
Nitrofurantoin [inside] <=> Nitrofurantoin [outside] (rxn39180; gapfilling)
Copper (II) chloride dihydrate [inside] <=> Copper (II) chloride dihydrate [outside] (rxn39181; gapfilling)
SDS [inside] <=> SDS [outside] (rxn39182; gapfilling)
2,2'-(1,4-Piperazinediyl)diethanesulfonic acid [inside] <=> 2,2'-(1,4-Piperazinediyl)diethanesulfonic acid [outside] (rxn39183; gapfilling)
Sodium succinate dibasic hexahydrate [inside] <=> Sodium succinate dibasic hexahydrate [outside] (rxn39184; gapfilling)
Calcium Nitrate [inside] <=> Calcium Nitrate [outside] (rxn39185; gapfilling)
L-Cysteine hydrochloride monohydrate [inside] <=> L-Cysteine hydrochloride monohydrate [outside] (rxn39186; gapfilling)
sodium bromide [inside] <=> sodium bromide [outside] (rxn39187; gapfilling)
Phenol [inside] <=> Phenol [outside] (rxn39188; gapfilling)
phosphorothiolate [inside] <=> phosphorothiolate [outside] (rxn39189; gapfilling)
D-Trehalose dihydrate [inside] <=> D-Trehalose dihydrate [outside] (rxn39190; gapfilling)
sodium thiophosphate [inside] <=> sodium thiophosphate [outside] (rxn39191; gapfilling)
Trisodium citrate dihydrate [inside] <=> Trisodium citrate dihydrate [outside] (rxn39192; gapfilling)
Benzethonium chloride [inside] <=> Benzethonium chloride [outside] (rxn39193; gapfilling)
3-[[1,3-dihydroxy-2-(hydroxymethyl)propan-2-yl]amino]propane-1-sulfonic acid [inside] <=> 3-[[1,3-dihydroxy-2-(hydroxymethyl)propan-2-yl]amino]propane-1-sulfonic acid [outside] (rxn39194; gapfilling)
Furfural [inside] <=> Furfural [outside] (rxn39195; gapfilling)
ethyl sulfate [inside] <=> ethyl sulfate [outside] (rxn39196; gapfilling)
Benzethonium [inside] <=> Benzethonium [outside] (rxn39197; gapfilling)
18-Crown-6 [inside] <=> 18-Crown-6 [outside] (rxn39198; gapfilling)
Thiamine-HCl [inside] <=> Thiamine-HCl [outside] (rxn39199; gapfilling)
sodium sulfite [inside] <=> sodium sulfite [outside] (rxn39200; gapfilling)
Glycylaspartic acid [inside] <=> Glycylaspartic acid [outside] (rxn39201; gapfilling)
Cholesterol [inside] <=> Cholesterol [outside] (rxn39202; gapfilling)
L-Glutamic acid monopotassium salt monohydrate [inside] <=> L-Glutamic acid monopotassium salt monohydrate [outside] (rxn39203; gapfilling)
Sodium hypochloride [inside] <=> Sodium hypochloride [outside] (rxn39204; gapfilling)
sodium pyruvate [inside] <=> sodium pyruvate [outside] (rxn39205; gapfilling)
sodium arsenate [inside] <=> sodium arsenate [outside] (rxn39206; gapfilling)
Casamino acids [inside] <=> Casamino acids [outside] (rxn39207; gapfilling)
2,4,5-trioxoimidazolidine [inside] <=> 2,4,5-trioxoimidazolidine [outside] (rxn39208; gapfilling)
Manganese (II) chloride tetrahydrate [inside] <=> Manganese (II) chloride tetrahydrate [outside] (rxn39209; gapfilling)
Thioridazine [inside] <=> Thioridazine [outside] (rxn39210; gapfilling)
Sodium propionate [inside] <=> Sodium propionate [outside] (rxn39211; gapfilling)
4-oxopentanoic acid [inside] <=> 4-oxopentanoic acid [outside] (rxn39212; gapfilling)
Cobalt chloride hexahydrate [inside] <=> Cobalt chloride hexahydrate [outside] (rxn39213; gapfilling)
Carbonyl cyanide 4-(trifluoromethoxy)phenylhydrazone [inside] <=> Carbonyl cyanide 4-(trifluoromethoxy)phenylhydrazone [outside] (rxn39214; gapfilling)
L-glutathione [inside] <=> L-glutathione [outside] (rxn39215; gapfilling)
FeCl2 [inside] <=> FeCl2 [outside] (rxn39216; gapfilling)
D-Glucose 6-phosphate sodium salt [inside] <=> D-Glucose 6-phosphate sodium salt [outside] (rxn39217; gapfilling)
sodium cholate [inside] <=> sodium cholate [outside] (rxn39218; gapfilling)
L-tyrosine disodium salt [inside] <=> L-tyrosine disodium salt [outside] (rxn39219; gapfilling)
D-xylo-Hex-5-ulosonic acid potassium salt [inside] <=> D-xylo-Hex-5-ulosonic acid potassium salt [outside] (rxn39220; gapfilling)
sodium butyrate [inside] <=> sodium butyrate [outside] (rxn39221; gapfilling)
D-Gluconic acid sodium salt [inside] <=> D-Gluconic acid sodium salt [outside] (rxn39222; gapfilling)
Potassium oxalate monohydrate [inside] <=> Potassium oxalate monohydrate [outside] (rxn39223; gapfilling)
Putrescine Dihydrochloride [inside] <=> Putrescine Dihydrochloride [outside] (rxn39224; gapfilling)
FeCl3 [inside] <=> FeCl3 [outside] (rxn39225; gapfilling)
5-fluoroorotic acid [inside] <=> 5-fluoroorotic acid [outside] (rxn39226; gapfilling)
zinc sulfate heptahydrate [inside] <=> zinc sulfate heptahydrate [outside] (rxn39227; gapfilling)
Sodium selenite pentahydrate [inside] <=> Sodium selenite pentahydrate [outside] (rxn39228; gapfilling)
sodium thiosulfate [inside] <=> sodium thiosulfate [outside] (rxn39229; gapfilling)
2-iodoacetate [inside] <=> 2-iodoacetate [outside] (rxn39230; gapfilling)
CoCl2 [inside] <=> CoCl2 [outside] (rxn39231; gapfilling)
a-Ketoglutaric acid disodium salt hydrate [inside] <=> a-Ketoglutaric acid disodium salt hydrate [outside] (rxn39232; gapfilling)
2-(4-Iodophenyl)-3-(4-nitrophenyl)-5-phenyl-2H-tetrazolium [inside] <=> 2-(4-Iodophenyl)-3-(4-nitrophenyl)-5-phenyl-2H-tetrazolium [outside] (rxn39233; gapfilling)
Ammonium chloride [inside] <=> Ammonium chloride [outside] (rxn39234; gapfilling)
Carnitine Hydrochloride [inside] <=> Carnitine Hydrochloride [outside] (rxn39235; gapfilling)
Sodium azide [inside] <=> Sodium azide [outside] (rxn39236; gapfilling)
Propidium [inside] <=> Propidium [outside] (rxn39237; gapfilling)
D-Maltose monohydrate [inside] <=> D-Maltose monohydrate [outside] (rxn39238; gapfilling)
Sodium D-lactate [inside] <=> Sodium D-lactate [outside] (rxn39239; gapfilling)
D-Glucosamine Hydrochloride [inside] <=> D-Glucosamine Hydrochloride [outside] (rxn39240; gapfilling)